Category: Vestibular Diseases
Organism: Homo sapiens
Source: DisGeNet, disease

Members (7):
ATP1A1, ESPN, GSTP1, GSTZ1, NOS3, OC90, SRRM4